NLRP3 inflammasome in pyroptosis via nlrp3, caspa, caspb etc. (D. rerio)
Organism: Danio rerio
Type: Gene Ontology causal activity model
Gene products: caspb, gsdmea, gsdmeb, il1b, nlrp3, pycard

Activities:
1. activity of nlrp3 [direct assay: PMID 31852739]
   part of: regulation of programmed cell death [PMID 31852739]
   is causally upstream of, positive effect (+) step 4 (caspb activity) [direct assay: PMID 31852739]; step 2 (caspb activity) [direct assay: PMID 31852739]

2. activity of caspb
   directly positively regulates (+) step 3 (gsdmea activity) [direct assay: PMID 31852739]

3. activity of gsdmea [direct assay: PMID 31852739]
   is causally upstream of or within, positive effect (+) pyroptotic inflammatory response [direct assay: PMID 31852739]

4. activity of caspb [direct assay: PMID 31852739]
   part of: regulation of programmed cell death [PMID 31852739]
   directly positively regulates (+) step 5 (gsdmeb activity) [direct assay: PMID 31852739]

5. activity of gsdmeb [direct assay: PMID 31852739]
   is causally upstream of or within, positive effect (+) pyroptotic inflammatory response [direct assay: PMID 31852739]

6. activity of nlrp3 (part of NLRP3 inflammasome complex; part of NLRP3 inflammasome complex) [direct assay: PMID 31852739]
   part of: NLRP3 inflammasome complex assembly [PMID 31852739]

7. activity of NLRP3 inflammasome complex [direct assay: PMID 31852739]

8. positive regulation of protein processing
   input: il1b [PMID 31852739]

9. regulation of programmed cell death
   positively regulates (+) pyroptotic inflammatory response [direct assay: PMID 31852739]
Other statements:
- pycard (part of NLRP3 inflammasome complex; part of NLRP3 inflammasome complex) [direct assay: PMID 31852739]